very long chain fatty acid biosynthesis I

Organism: Saccharomyces cerevisiae S288C
Source: YeastPathways SGD 22.5

Identifier: PWY-5080-1
Synonyms: VLCFAs biosynthesis I
Pathway class: Fatty Acid Biosynthesis
References: PMID 17719544, 18272525, 17719534

Reaction steps:
1. GTP [in] + GDP [out] => GTP [out] + GDP [in] (RXN3O-9811; location: cytosol to mitochondrial lumen)
   enzyme: GTP/GDP exchange, encoded by GGC1 (YDL198C)
2. succinate [in] + fumarate [out] => succinate [out] + fumarate [in] (RXN3O-9812; location: cytosol to mitochondrial lumen)
   enzyme: succinate-fumarate exchange, encoded by SFC1 (YJR095W)
3. citrate [out] => citrate [in] (RXN3O-9813; location: cytosol to mitochondrial lumen)
   enzyme: mitochondrial citrate carrier protein, encoded by CTP1 (YBR291C)
4. L-glutamate [in] + L-aspartate [out] => L-glutamate [out] + L-aspartate [in] (RXN3O-9814; location: cytosol to mitochondrial lumen)
   enzyme: glutamate/aspartate exchange, encoded by AGC1 (YPR021C); cofactors: Ca2+

Genes (9): GGC1, SFC1, CTP1, AGC1, ELO2, ELO3, IFA38, PHS1, TSC13
